Caption: Heart chambers differ in several redox balance-related metabolites and pathways (n = 30 per group). (A) Ascorbic acid and glutathione in the cellular antioxidant cascade. Glutathione reductases catalyse the conversion of oxidised glutathione back to glutathione, which can further reduce dehydroascorbic acid back to ascorbic acid. (B) SAM and SAH are key substrates in glutathione synthesis on the transsulfuration pathway. (C–D) Redox balance-related metabolites had different abundances in chambers. Legend: (*, p < 0.05), (**, p < 0.01), (***, p < 0.001), and (****, p < 1e−04) in t-test, unadjusted. LV = left ventricle, RV = right ventricle, LA = left atrium, RA = right atrium, NADP+ = Nicotinamide adenine dinucleotide phosphate, NADPH = NADP + hydrogen, GSH = glutathione, GSSG = Oxidised GSH, SAM = S-adenosylmethionine, SAH = S-adenosylhomocysteine, BHMT = betaine-homocysteine methyltransferase, MS = methionine synthase
Paper: Blueprint of the distinct metabolite profiles of healthy pig heart chambers☆. Retu Haikonen, et al. J Mol Cell Cardiol Plus. 2025 Sep;13(NA). PMC12221441, F3
Pathway figure: Heart chambers differ in several redox balance-related metabolites and pathways (n = 30 per group)
